SLC5A1 (Homo sapiens): relations recorded in Recon X
These relations were computed from reaction records, so a cited paper may support only one of the underlying steps.

SLC5A1 catalyses a step that follows the step catalysed by ABTB2 [PMID 1657986, 2490366, 8063771, 11024018, 11034615, 12054464 and 1 more]; AKR1A1 [PMID 2490366, 8063771, 11024018, 11034615, 12704219, 12748858]; AKR1B1 [PMID 2490366, 8063771, 11024018, 11034615, 12704219, 12748858]; AMY1A [PMID 385176, 890964, 2490366, 8063771, 8528071, 11024018 and 4 more]; AMY1B [PMID 385176, 890964, 2490366, 8063771, 8528071, 11024018 and 4 more]; AMY1C [PMID 385176, 890964, 2490366, 8063771, 8528071, 11024018 and 4 more]; AMY2A [PMID 385176, 890964, 2490366, 8063771, 8528071, 11024018 and 4 more]; AMY2B [PMID 385176, 890964, 2490366, 8063771, 8528071, 11024018 and 4 more]; AQP8 [PMID 2490366, 8063771, 11024018, 11034615, 12748858, 15749715]; AQP9 [PMID 2490366, 8063771, 8559252, 8806637, 9341168, 9733774 and 8 more]; ARG1 [PMID 1008818, 2490366, 8063771, 8559252, 8806637, 9341168 and 6 more]; ATP1A1 [PMID 1372904, 1415574, 2430951, 2477373, 2490366, 2559024 and 37 more]; ATP1A2 [PMID 1372904, 1415574, 2430951, 2477373, 2490366, 2559024 and 37 more]; ATP1A3 [PMID 1372904, 1415574, 2430951, 2477373, 2490366, 2559024 and 37 more]; ATP1A4 [PMID 1372904, 1415574, 2430951, 2477373, 2490366, 2559024 and 37 more]; ATP1B1 [PMID 1372904, 1415574, 2430951, 2477373, 2490366, 2559024 and 37 more]; ATP1B2 [PMID 1372904, 1415574, 2430951, 2477373, 2490366, 2559024 and 37 more]; ATP1B3 [PMID 1372904, 1415574, 2430951, 2477373, 2490366, 2559024 and 37 more]; ATP1B4 [PMID 1372904, 2490366, 7537337, 7789985, 8063771, 8559252 and 13 more]; CA1 [PMID 2490366, 7574487, 8063771, 11024018, 11034615, 11101628 and 4 more]; CA12 [PMID 2490366, 7574487, 8063771, 11024018, 11034615, 11101628 and 4 more]; CA13 [PMID 2490366, 7574487, 8063771, 11024018, 11034615, 11101628 and 4 more]; CA2 [PMID 2490366, 7574487, 8063771, 11024018, 11034615, 11101628 and 4 more]; CA3 [PMID 2490366, 7574487, 8063771, 11024018, 11034615, 11101628 and 4 more]; CA4 [PMID 2490366, 7574487, 8063771, 11024018, 11034615, 11101628 and 4 more].
SLC5A1 catalyses a step that follows the step catalysed by CA7 [PMID 2490366, 7574487, 8063771, 11024018, 11034615, 11101628 and 4 more]; CA9 [PMID 2490366, 7574487, 8063771, 11024018, 11034615, 11101628 and 4 more]; CAT [PMID 1657986, 2490366, 8063771, 11024018, 11034615, 12054464 and 1 more]; CLTRN [PMID 1372904, 2490366, 7537337, 7789985, 8063771, 8559252 and 13 more]; FASN [PMID 2490366, 3109378, 8063771, 11024018, 11034615, 12748858 and 2 more]; GANC [PMID 2490366, 7018580, 8063771, 11024018, 11034615, 12370436 and 1 more]; GBA1 [PMID 2490366, 8063771, 11024018, 11034615, 12748858, 15982918]; ITPA [PMID 2490366, 8063771, 10727395, 11024018, 11034615, 12748858]; LCT [PMID 1415574, 2490366, 3897250, 5774109, 7487100, 8063771 and 17 more]; LPO [PMID 2490366, 8063771, 8559252, 8806637, 9341168, 10600166 and 6 more]; LYZL1 [PMID 385176, 890964, 2490366, 8063771, 8528071, 11024018 and 4 more]; MGAM [PMID 1415574, 1560017, 2490366, 3143729, 3897250, 8063771 and 14 more]; PGGHG [PMID 2490366, 8063771, 11024018, 11034615, 12748858]; PRDX6 [PMID 2490366, 8063771, 8559252, 8806637, 9341168, 10600166 and 6 more]; PYGB [PMID 2490366, 3346228, 8063771, 11024018, 11034615, 12748858]; PYGL [PMID 2490366, 3346228, 8063771, 11024018, 11034615, 12748858]; PYGM [PMID 2490366, 3346228, 8063771, 11024018, 11034615, 12748858]; RRM1 [PMID 1324004, 1372904, 2206910, 2490366, 7537337, 7789985 and 16 more]; RRM2 [PMID 1324004, 1372904, 2206910, 2490366, 7537337, 7789985 and 16 more]; RRM2B [PMID 1324004, 1372904, 2206910, 2490366, 7537337, 7789985 and 16 more]; SI [PMID 807575, 1415574, 1560017, 2490366, 3143729, 3800897 and 19 more]; SLC10A2 [PMID 1372904, 2490366, 6469982, 7537337, 7592981, 7789985 and 14 more]; SLC12A1 [PMID 1372904, 2490366, 7537337, 7629105, 7789985, 8063771 and 15 more]; SLC12A3 [PMID 1372904, 2490366, 7537337, 7789985, 8063771, 8528245 and 12 more]; SLC13A1 [PMID 1372904, 2490366, 7537337, 7789985, 8063771, 8559252 and 12 more].
SLC5A1 catalyses a step that follows the step catalysed by SLC13A2 [PMID 1372904, 2490366, 7537337, 7789985, 8063771, 8559252 and 14 more]; SLC13A3 [PMID 1372904, 2490366, 7537337, 7789985, 8063771, 8559252 and 12 more]; SLC13A4 [PMID 1372904, 2490366, 7537337, 7789985, 8063771, 8559252 and 12 more]; SLC13A5 [PMID 1372904, 2490366, 7537337, 7789985, 8063771, 8559252 and 14 more]; SLC17A1 [PMID 1372904, 2490366, 7537337, 7789985, 8063771, 8559252 and 14 more]; SLC17A2 [PMID 1372904, 2490366, 7537337, 7789985, 8063771, 8559252 and 14 more]; SLC17A3 [PMID 1372904, 2490366, 7537337, 7789985, 8063771, 8559252 and 14 more]; SLC17A4 [PMID 1372904, 2490366, 7537337, 7789985, 8063771, 8559252 and 14 more]; SLC1A1 [PMID 1372904, 2490366, 7537337, 7789985, 8063771, 8559252 and 9 more]; SLC1A2 [PMID 1372904, 2490366, 7537337, 7789985, 8063771, 8559252 and 9 more]; SLC1A4 [PMID 1372904, 2490366, 7537337, 7789985, 8063771, 8559252 and 11 more]; SLC1A5 [PMID 1372904, 2490366, 7537337, 7789985, 8063771, 8559252 and 9 more]; SLC1A6 [PMID 1372904, 2490366, 7537337, 7789985, 8063771, 8559252 and 9 more]; SLC1A7 [PMID 1372904, 2490366, 7537337, 7789985, 8063771, 8559252 and 9 more]; SLC20A1 [PMID 1372904, 2490366, 7537337, 7789985, 8063771, 8559252 and 14 more]; SLC22A5 [PMID 1372904, 2490366, 7537337, 7789985, 8063771, 8559252 and 15 more]; SLC23A1 [PMID 1372904, 2490366, 7537337, 7789985, 8063771, 8559252 and 18 more]; SLC24A2 [PMID 1372904, 2490366, 7537337, 7789985, 8063771, 8559252 and 16 more]; SLC24A3 [PMID 1372904, 2490366, 7537337, 7789985, 8063771, 8559252 and 16 more]; SLC25A20 [PMID 1372904, 2490366, 7537337, 7789985, 8063771, 8559252 and 9 more]; SLC27A2 [PMID 1372904, 2490366, 7537337, 7789985, 8063771, 8559252 and 13 more]; SLC27A3 [PMID 1372904, 2490366, 7537337, 7789985, 8063771, 8559252 and 13 more]; SLC27A4 [PMID 1372904, 2490366, 7537337, 7789985, 8063771, 8559252 and 13 more]; SLC27A5 [PMID 1372904, 2490366, 7537337, 7789985, 8063771, 8559252 and 13 more]; SLC28A2 [PMID 1372904, 2490366, 7537337, 7789985, 8063771, 8559252 and 9 more].
SLC5A1 catalyses a step that follows the step catalysed by SLC28A3 [PMID 1372904, 2490366, 7537337, 7789985, 8063771, 8559252 and 9 more]; SLC2A1 [PMID 1701966, 2182619, 2490366, 2656669, 3103217, 3170580 and 31 more]; SLC2A10 [PMID 1701966, 2182619, 2656669, 3103217, 3170580, 3399500 and 25 more]; SLC2A11 [PMID 1701966, 2182619, 2656669, 3103217, 3170580, 3399500 and 25 more]; SLC2A12 [PMID 1701966, 2182619, 2656669, 3103217, 3170580, 3399500 and 25 more]; SLC2A14 [PMID 1701966, 2182619, 2656669, 3103217, 3170580, 3399500 and 25 more]; SLC2A2 [PMID 1701966, 2182619, 2656669, 3103217, 3170580, 3399500 and 25 more]; SLC2A3 [PMID 1701966, 2182619, 2656669, 3103217, 3170580, 3399500 and 25 more]; SLC2A4 [PMID 1701966, 2182619, 2656669, 3103217, 3170580, 3399500 and 25 more]; SLC2A6 [PMID 1701966, 2182619, 2656669, 3103217, 3170580, 3399500 and 25 more]; SLC2A7 [PMID 1701966, 2182619, 2656669, 3103217, 3170580, 3399500 and 25 more]; SLC2A8 [PMID 1701966, 2182619, 2656669, 3103217, 3170580, 3399500 and 25 more]; SLC2A9 [PMID 1701966, 2182619, 2656669, 3103217, 3170580, 3399500 and 25 more]; SLC34A2 [PMID 1372904, 2490366, 7537337, 7789985, 8063771, 8559252 and 14 more]; SLC34A3 [PMID 1372904, 2490366, 7537337, 7789985, 8063771, 8559252 and 14 more]; SLC38A1 [PMID 1348489, 1372904, 1376926, 2490366, 7534987, 7537337 and 23 more]; SLC38A2 [PMID 1348489, 1372904, 2490366, 7534987, 7537337, 7789985 and 21 more]; SLC38A3 [PMID 1372904, 2490366, 7537337, 7789985, 8063771, 8559252 and 13 more]; SLC38A4 [PMID 1348489, 1372904, 1376926, 2490366, 7534987, 7537337 and 23 more]; SLC38A5 [PMID 1372904, 2490366, 7537337, 7789985, 8063771, 8559252 and 13 more]; SLC3A1 [PMID 1372904, 2490366, 7537337, 7789985, 8063771, 8559252 and 11 more]; SLC3A2 [PMID 1348489, 1372904, 1376926, 2490366, 7534987, 7537337 and 25 more]; SLC4A10 [PMID 1372904, 2490366, 7537337, 7789985, 8063771, 8559252 and 11 more]; SLC4A7 [PMID 1372904, 1415574, 2490366, 7537337, 7789985, 8063771 and 33 more]; SLC4A8 [PMID 1372904, 2490366, 7537337, 7789985, 8063771, 8559252 and 11 more].
SLC5A1 catalyses a step that follows the step catalysed by SLC5A10 [PMID 1372904, 1415574, 2490366, 7537337, 7789985, 8063771 and 14 more]; SLC5A11 [PMID 1372904, 2490366, 7537337, 7789985, 8063771, 8559252 and 12 more]; SLC5A12 [PMID 1372904, 1415574, 2490366, 7537337, 7789985, 8063771 and 14 more]; SLC5A2 [PMID 1372904, 1415574, 2490366, 7537337, 7789985, 8063771 and 14 more]; SLC5A3 [PMID 1372904, 1415574, 2490366, 7537337, 7789985, 8063771 and 16 more]; SLC5A5 [PMID 1372904, 2490366, 7537337, 7789985, 8063771, 8559252 and 10 more]; SLC5A7 [PMID 1372904, 2490366, 7537337, 7789985, 8063771, 8559252 and 13 more]; SLC5A9 [PMID 1372904, 1415574, 2490366, 7537337, 7789985, 8063771 and 15 more]; SLC6A1 [PMID 1372904, 2490366, 7537337, 7789985, 8063771, 8559252 and 11 more]; SLC6A11 [PMID 1372904, 2490366, 7537337, 7789985, 8063771, 8559252 and 11 more]; SLC6A12 [PMID 1372904, 2490366, 7537337, 7789985, 8063771, 8559252 and 11 more]; SLC6A13 [PMID 1372904, 2490366, 7537337, 7789985, 8063771, 8559252 and 11 more]; SLC6A14 [PMID 1348489, 1372904, 1376926, 2490366, 7534987, 7537337 and 26 more]; SLC6A2 [PMID 1372904, 2490366, 7537337, 7789985, 8063771, 8559252 and 11 more]; SLC6A20 [PMID 1372904, 2490366, 7537337, 7789985, 8063771, 8559252 and 13 more]; SLC6A3 [PMID 1372904, 2490366, 7537337, 7789985, 8063771, 8559252 and 11 more]; SLC6A4 [PMID 1372904, 2490366, 7537337, 7789985, 8063771, 8559252 and 11 more]; SLC6A5 [PMID 1372904, 2490366, 7537337, 7789985, 8063771, 8559252 and 11 more]; SLC6A6 [PMID 1324004, 1372904, 2206910, 2490366, 7537337, 7789985 and 18 more]; SLC6A7 [PMID 1372904, 2490366, 7537337, 7789985, 8063771, 8559252 and 11 more]; SLC6A8 [PMID 1372904, 2490366, 7537337, 7789985, 8063771, 8559252 and 11 more]; SLC7A1 [PMID 1348489, 1372904, 1376926, 2490366, 7534987, 7537337 and 23 more]; SLC7A2 [PMID 1348489, 1372904, 1376926, 2490366, 7534987, 7537337 and 23 more]; SLC7A3 [PMID 1348489, 1372904, 1376926, 2490366, 7534987, 7537337 and 23 more]; SLC7A5 [PMID 1372904, 2490366, 7537337, 7789985, 8063771, 8559252 and 10 more].
SLC5A1 catalyses a step that follows the step catalysed by SLC7A6 [PMID 1372904, 2490366, 7537337, 7789985, 8063771, 8559252 and 12 more]; SLC7A7 [PMID 1372904, 2490366, 7537337, 7789985, 8063771, 8559252 and 11 more]; SLC7A9 [PMID 1372904, 2490366, 7537337, 7789985, 8063771, 8559252 and 11 more]; SLC8A2 [PMID 1372904, 2484986, 2490366, 7537337, 7789985, 8063771 and 12 more]; SLC9A1 [PMID 1372904, 2490366, 2536298, 2581505, 7537337, 7631746 and 19 more]; SLC9A2 [PMID 1372904, 2490366, 2536298, 2581505, 7537337, 7631746 and 19 more]; SLC9A3 [PMID 1372904, 2490366, 2536298, 2581505, 7537337, 7631746 and 19 more]; SLC9A4 [PMID 2536298, 2581505, 7631746, 7759094, 8199403, 8595899 and 5 more]; SLC9A7 [PMID 1372904, 2490366, 7537337, 7789985, 8063771, 8559252 and 10 more]; SLC9A8 [PMID 1372904, 2490366, 7537337, 7789985, 8063771, 8559252 and 10 more]; TREH [PMID 1415574, 1697585, 2490366, 3227291, 4737205, 5104075 and 17 more].
SLC5A1 catalyses a step that precedes the step catalysed by ACO1 [PMID 2490366, 7061426, 7150652, 8063771, 8717435, 11024018 and 5 more]; ACO2 [PMID 2490366, 7061426, 7150652, 8063771, 8717435, 11024018 and 5 more]; ACSL1 [PMID 2490366, 7061426, 7150652, 8063771, 8717435, 11024018 and 5 more]; ACSL3 [PMID 2490366, 7061426, 7150652, 8063771, 8717435, 11024018 and 5 more]; ACSL4 [PMID 2490366, 7061426, 7150652, 8063771, 8717435, 11024018 and 5 more]; ACSL5 [PMID 2490366, 7061426, 7150652, 8063771, 8717435, 11024018 and 5 more]; AKR1A1 [PMID 2490366, 8063771, 9823300, 11024018, 11034615, 12071861 and 4 more]; AKR1B1 [PMID 1415574, 1420136, 2112546, 2490366, 8063771, 8281941 and 17 more]; AKR7A2 [PMID 2490366, 8063771, 9823300, 11024018, 11034615, 12071861 and 3 more]; AMY1A [PMID 385176, 890964, 2490366, 8063771, 8528071, 11024018 and 2 more]; AMY1B [PMID 385176, 890964, 2490366, 8063771, 8528071, 11024018 and 2 more]; AMY1C [PMID 385176, 890964, 2490366, 8063771, 8528071, 11024018 and 2 more]; AMY2A [PMID 385176, 890964, 2490366, 8063771, 8528071, 11024018 and 2 more]; AMY2B [PMID 385176, 890964, 2490366, 8063771, 8528071, 11024018 and 2 more]; AQP8 [PMID 2490366, 8063771, 11024018, 11034615, 12748858, 15749715]; AQP9 [PMID 2490366, 8063771, 8559252, 8806637, 9341168, 9733774 and 8 more]; ATP1A1 [PMID 1372904, 1415574, 2430951, 2477373, 2490366, 2559024 and 35 more]; ATP1A2 [PMID 1372904, 1415574, 2430951, 2477373, 2490366, 2559024 and 35 more]; ATP1A3 [PMID 1372904, 1415574, 2430951, 2477373, 2490366, 2559024 and 35 more]; ATP1A4 [PMID 1372904, 1415574, 2430951, 2477373, 2490366, 2559024 and 35 more]; ATP1B1 [PMID 1372904, 1415574, 2430951, 2477373, 2490366, 2559024 and 35 more]; ATP1B2 [PMID 1372904, 1415574, 2430951, 2477373, 2490366, 2559024 and 35 more]; ATP1B3 [PMID 1372904, 1415574, 2430951, 2477373, 2490366, 2559024 and 35 more]; ATP1B4 [PMID 1372904, 2490366, 7537337, 7789985, 8063771, 8559252 and 13 more]; ATP6V0A1 [PMID 2490366, 8063771, 10224039, 11024018, 11034615, 12628346 and 1 more].
SLC5A1 catalyses a step that precedes the step catalysed by ATP6V0A2 [PMID 2490366, 8063771, 10224039, 11024018, 11034615, 12628346 and 1 more]; ATP6V0A4 [PMID 2490366, 8063771, 10224039, 11024018, 11034615, 12628346 and 1 more]; ATP6V0B [PMID 2490366, 8063771, 10224039, 11024018, 11034615, 12628346 and 1 more]; ATP6V0C [PMID 2490366, 8063771, 10224039, 11024018, 11034615, 12628346 and 1 more]; ATP6V0D1 [PMID 2490366, 8063771, 10224039, 11024018, 11034615, 12628346 and 1 more]; ATP6V0D2 [PMID 2490366, 8063771, 10224039, 11024018, 11034615, 12628346 and 1 more]; ATP6V0E1 [PMID 2490366, 8063771, 10224039, 11024018, 11034615, 12628346 and 1 more]; ATP6V1A [PMID 2490366, 8063771, 10224039, 11024018, 11034615, 12628346 and 1 more]; ATP6V1B1 [PMID 2490366, 8063771, 10224039, 11024018, 11034615, 12628346 and 1 more]; ATP6V1B2 [PMID 2490366, 8063771, 10224039, 11024018, 11034615, 12628346 and 1 more]; ATP6V1C1 [PMID 2490366, 8063771, 10224039, 11024018, 11034615, 12628346 and 1 more]; ATP6V1C2 [PMID 2490366, 8063771, 10224039, 11024018, 11034615, 12628346 and 1 more]; ATP6V1D [PMID 2490366, 8063771, 10224039, 11024018, 11034615, 12628346 and 1 more]; ATP6V1E1 [PMID 2490366, 8063771, 10224039, 11024018, 11034615, 12628346 and 1 more]; ATP6V1E2 [PMID 2490366, 8063771, 10224039, 11024018, 11034615, 12628346 and 1 more]; ATP6V1F [PMID 2490366, 8063771, 10224039, 11024018, 11034615, 12628346 and 1 more]; ATP6V1G1 [PMID 2490366, 8063771, 10224039, 11024018, 11034615, 12628346 and 1 more]; ATP6V1G2 [PMID 2490366, 8063771, 10224039, 11024018, 11034615, 12628346 and 1 more]; ATP6V1G3 [PMID 2490366, 8063771, 10224039, 11024018, 11034615, 12628346 and 1 more]; ATP6V1H [PMID 2490366, 8063771, 10224039, 11024018, 11034615, 12628346 and 1 more]; CA1 [PMID 2490366, 7574487, 8063771, 11024018, 11034615, 11101628 and 4 more]; CA12 [PMID 2490366, 7574487, 8063771, 11024018, 11034615, 11101628 and 4 more]; CA13 [PMID 2490366, 7574487, 8063771, 11024018, 11034615, 11101628 and 4 more]; CA2 [PMID 2490366, 7574487, 8063771, 11024018, 11034615, 11101628 and 4 more]; CA3 [PMID 2490366, 7574487, 8063771, 11024018, 11034615, 11101628 and 4 more].
SLC5A1 catalyses a step that precedes the step catalysed by CA4 [PMID 2490366, 7574487, 8063771, 11024018, 11034615, 11101628 and 4 more]; CA7 [PMID 2490366, 7574487, 8063771, 11024018, 11034615, 11101628 and 4 more]; CA9 [PMID 2490366, 7574487, 8063771, 11024018, 11034615, 11101628 and 4 more]; CANT1 [PMID 2490366, 8063771, 11024018, 11034615, 12234496, 12600208 and 1 more]; CD38 [PMID 2490366, 8063771, 8394137, 11024018, 11034615, 12748858]; CLTRN [PMID 1372904, 2490366, 7537337, 7789985, 8063771, 8559252 and 13 more]; ENTPD1 [PMID 2490366, 8063771, 8955160, 9676430, 11024018, 11034615 and 1 more]; ENTPD2 [PMID 2490366, 8063771, 8955160, 9676430, 11024018, 11034615 and 1 more]; ENTPD3 [PMID 2490366, 8063771, 8955160, 9676430, 11024018, 11034615 and 1 more]; ENTPD5 [PMID 2490366, 8063771, 8955160, 9676430, 11024018, 11034615 and 1 more]; ENTPD6 [PMID 2490366, 8063771, 8955160, 9676430, 11024018, 11034615 and 1 more]; FASN [PMID 2490366, 3109378, 8063771, 11024018, 11034615, 12748858]; GALK1 [PMID 2490366, 4371022, 8063771, 11024018, 11034615, 12748858 and 2 more]; GNE [PMID 2490366, 4310599, 8063771, 11024018, 11034615, 11278832 and 1 more]; HK1 [PMID 1415574, 1871135, 2490366, 7150652, 7655856, 8063771 and 19 more]; HK2 [PMID 1415574, 1871135, 2490366, 7150652, 8063771, 8325892 and 17 more]; HK3 [PMID 1415574, 1871135, 2490366, 7150652, 8063771, 8325892 and 17 more]; HKDC1 [PMID 1415574, 1871135, 2490366, 7150652, 8063771, 8325892 and 17 more]; ITPA [PMID 2490366, 8063771, 10727395, 11024018, 11034615, 12748858]; LPO [PMID 2490366, 8063771, 8559252, 8806637, 9341168, 10600166 and 6 more]; LYZL1 [PMID 385176, 890964, 2490366, 8063771, 8528071, 11024018 and 2 more]; PRDX6 [PMID 2490366, 8063771, 8559252, 8806637, 9341168, 10600166 and 6 more]; RRM1 [PMID 1324004, 1372904, 2206910, 2490366, 7537337, 7789985 and 16 more]; RRM2 [PMID 1324004, 1372904, 2206910, 2490366, 7537337, 7789985 and 16 more]; RRM2B [PMID 1324004, 1372904, 2206910, 2490366, 7537337, 7789985 and 16 more].
SLC5A1 catalyses a step that precedes the step catalysed by SLC10A2 [PMID 1372904, 2490366, 6469982, 7537337, 7592981, 7789985 and 14 more]; SLC12A1 [PMID 1372904, 2490366, 7537337, 7629105, 7789985, 8063771 and 15 more]; SLC12A3 [PMID 1372904, 2490366, 7537337, 7789985, 8063771, 8528245 and 12 more]; SLC13A1 [PMID 1372904, 2490366, 7537337, 7789985, 8063771, 8559252 and 12 more]; SLC13A2 [PMID 1372904, 2490366, 7537337, 7789985, 8063771, 8559252 and 14 more]; SLC13A3 [PMID 1372904, 2490366, 7537337, 7789985, 8063771, 8559252 and 12 more]; SLC13A4 [PMID 1372904, 2490366, 7537337, 7789985, 8063771, 8559252 and 12 more]; SLC13A5 [PMID 1372904, 2490366, 7537337, 7789985, 8063771, 8559252 and 14 more]; SLC17A1 [PMID 8815811, 12750889, 12759754, 12811560, 14642859, 20522896]; SLC17A2 [PMID 8815811, 12750889, 12759754, 12811560, 14642859, 20522896]; SLC17A3 [PMID 1415574, 8563765, 8815811, 11133510, 12590146, 12750889 and 11 more]; SLC17A4 [PMID 8815811, 12750889, 12759754, 12811560, 14642859, 20522896]; SLC1A1 [PMID 1372904, 2490366, 7537337, 7789985, 8063771, 8559252 and 9 more]; SLC1A2 [PMID 1372904, 2490366, 7537337, 7789985, 8063771, 8559252 and 9 more]; SLC1A4 [PMID 1372904, 2490366, 7537337, 7789985, 8063771, 8559252 and 11 more]; SLC1A5 [PMID 1372904, 2490366, 7537337, 7789985, 8063771, 8559252 and 9 more]; SLC1A6 [PMID 1372904, 2490366, 7537337, 7789985, 8063771, 8559252 and 9 more]; SLC1A7 [PMID 1372904, 2490366, 7537337, 7789985, 8063771, 8559252 and 9 more]; SLC20A1 [PMID 8815811, 12750889, 12759754, 12811560, 14642859, 20522896]; SLC22A5 [PMID 1372904, 2490366, 7537337, 7789985, 8063771, 8559252 and 15 more]; SLC23A1 [PMID 1372904, 2490366, 7537337, 7789985, 8063771, 8559252 and 18 more]; SLC24A2 [PMID 1372904, 2490366, 7537337, 7789985, 8063771, 8559252 and 16 more]; SLC24A3 [PMID 1372904, 2490366, 7537337, 7789985, 8063771, 8559252 and 16 more]; SLC25A20 [PMID 1372904, 2490366, 7537337, 7789985, 8063771, 8559252 and 9 more]; SLC27A2 [PMID 1372904, 2490366, 7061426, 7150652, 7537337, 7789985 and 17 more].
SLC5A1 catalyses a step that precedes the step catalysed by SLC27A3 [PMID 1372904, 2490366, 7537337, 7789985, 8063771, 8559252 and 13 more]; SLC27A4 [PMID 1372904, 2490366, 7537337, 7789985, 8063771, 8559252 and 13 more]; SLC27A5 [PMID 1372904, 2490366, 7537337, 7789985, 8063771, 8559252 and 13 more]; SLC28A2 [PMID 1372904, 2490366, 7537337, 7789985, 8063771, 8559252 and 9 more]; SLC28A3 [PMID 1372904, 2490366, 7537337, 7789985, 8063771, 8559252 and 9 more]; SLC2A1 [PMID 1415574, 1701966, 2182619, 2490366, 2656669, 3103217 and 39 more]; SLC2A10 [PMID 1701966, 2182619, 2656669, 3103217, 3170580, 3399500 and 25 more]; SLC2A11 [PMID 1701966, 2182619, 2656669, 3103217, 3170580, 3399500 and 25 more]; SLC2A12 [PMID 1701966, 2182619, 2656669, 3103217, 3170580, 3399500 and 25 more]; SLC2A14 [PMID 1701966, 2182619, 2656669, 3103217, 3170580, 3399500 and 25 more]; SLC2A2 [PMID 1701966, 2182619, 2656669, 3103217, 3170580, 3399500 and 25 more]; SLC2A3 [PMID 1701966, 2182619, 2656669, 3103217, 3170580, 3399500 and 25 more]; SLC2A4 [PMID 1701966, 2182619, 2656669, 3103217, 3170580, 3399500 and 25 more]; SLC2A6 [PMID 1701966, 2182619, 2656669, 3103217, 3170580, 3399500 and 25 more]; SLC2A7 [PMID 1701966, 2182619, 2656669, 3103217, 3170580, 3399500 and 25 more]; SLC2A8 [PMID 1701966, 2182619, 2656669, 3103217, 3170580, 3399500 and 25 more]; SLC2A9 [PMID 1701966, 2182619, 2656669, 3103217, 3170580, 3399500 and 25 more]; SLC34A2 [PMID 8815811, 12750889, 12759754, 12811560, 14642859, 20522896]; SLC34A3 [PMID 8815811, 12750889, 12759754, 12811560, 14642859, 20522896]; SLC38A1 [PMID 1348489, 1372904, 1376926, 2490366, 7534987, 7537337 and 23 more]; SLC38A2 [PMID 1348489, 1372904, 2490366, 7534987, 7537337, 7789985 and 21 more]; SLC38A3 [PMID 1372904, 2490366, 7537337, 7789985, 8063771, 8559252 and 13 more]; SLC38A4 [PMID 1348489, 1372904, 1376926, 2490366, 7534987, 7537337 and 23 more]; SLC38A5 [PMID 1372904, 2490366, 7537337, 7789985, 8063771, 8559252 and 13 more]; SLC3A1 [PMID 1372904, 2490366, 7537337, 7789985, 8063771, 8559252 and 9 more].
SLC5A1 catalyses a step that precedes the step catalysed by SLC3A2 [PMID 1348489, 1372904, 1376926, 2490366, 7534987, 7537337 and 23 more]; SLC4A10 [PMID 1372904, 2490366, 7537337, 7789985, 8063771, 8559252 and 11 more]; SLC4A7 [PMID 1372904, 1415574, 2490366, 7537337, 7789985, 8063771 and 31 more]; SLC4A8 [PMID 1372904, 2490366, 7537337, 7789985, 8063771, 8559252 and 11 more]; SLC5A10 [PMID 1372904, 1415574, 2490366, 7537337, 7789985, 8063771 and 14 more]; SLC5A11 [PMID 1372904, 2490366, 7537337, 7789985, 8063771, 8559252 and 12 more]; SLC5A12 [PMID 1372904, 1415574, 2490366, 7537337, 7789985, 8063771 and 14 more]; SLC5A2 [PMID 1372904, 1415574, 2490366, 7537337, 7789985, 8063771 and 14 more]; SLC5A3 [PMID 1372904, 1415574, 2490366, 7537337, 7789985, 8063771 and 16 more]; SLC5A5 [PMID 1372904, 2490366, 7537337, 7789985, 8063771, 8559252 and 10 more]; SLC5A7 [PMID 1372904, 2490366, 7537337, 7789985, 8063771, 8559252 and 13 more]; SLC5A9 [PMID 1372904, 1415574, 2490366, 7537337, 7789985, 8063771 and 15 more]; SLC6A1 [PMID 1372904, 2490366, 7537337, 7789985, 8063771, 8559252 and 11 more]; SLC6A11 [PMID 1372904, 2490366, 7537337, 7789985, 8063771, 8559252 and 11 more]; SLC6A12 [PMID 1372904, 2490366, 7537337, 7789985, 8063771, 8559252 and 11 more]; SLC6A13 [PMID 1372904, 2490366, 7537337, 7789985, 8063771, 8559252 and 11 more]; SLC6A14 [PMID 1348489, 1372904, 1376926, 2490366, 7534987, 7537337 and 26 more]; SLC6A2 [PMID 1372904, 2490366, 7537337, 7789985, 8063771, 8559252 and 11 more]; SLC6A20 [PMID 1372904, 2490366, 7537337, 7789985, 8063771, 8559252 and 13 more]; SLC6A3 [PMID 1372904, 2490366, 7537337, 7789985, 8063771, 8559252 and 11 more]; SLC6A4 [PMID 1372904, 2490366, 7537337, 7789985, 8063771, 8559252 and 11 more]; SLC6A5 [PMID 1372904, 2490366, 7537337, 7789985, 8063771, 8559252 and 11 more]; SLC6A6 [PMID 1324004, 1372904, 2206910, 2490366, 7537337, 7789985 and 18 more]; SLC6A7 [PMID 1372904, 2490366, 7537337, 7789985, 8063771, 8559252 and 11 more]; SLC6A8 [PMID 1372904, 2490366, 7537337, 7789985, 8063771, 8559252 and 11 more].
SLC5A1 catalyses a step that precedes the step catalysed by SLC7A1 [PMID 1348489, 1372904, 1376926, 2490366, 7534987, 7537337 and 23 more]; SLC7A2 [PMID 1348489, 1372904, 1376926, 2490366, 7534987, 7537337 and 23 more]; SLC7A3 [PMID 1348489, 1372904, 1376926, 2490366, 7534987, 7537337 and 23 more]; SLC7A5 [PMID 1372904, 2490366, 7537337, 7789985, 8063771, 8559252 and 10 more]; SLC7A6 [PMID 1372904, 2490366, 7537337, 7789985, 8063771, 8559252 and 12 more]; SLC7A7 [PMID 1372904, 2490366, 7537337, 7789985, 8063771, 8559252 and 11 more]; SLC8A2 [PMID 1372904, 2484986, 2490366, 7537337, 7789985, 8063771 and 12 more]; SLC9A1 [PMID 1372904, 2490366, 2536298, 2581505, 7537337, 7631746 and 19 more]; SLC9A2 [PMID 1372904, 2490366, 2536298, 2581505, 7537337, 7631746 and 19 more]; SLC9A3 [PMID 1372904, 2490366, 2536298, 2581505, 7537337, 7631746 and 19 more]; SLC9A4 [PMID 2536298, 2581505, 7631746, 7759094, 8199403, 8595899 and 5 more]; SLC9A7 [PMID 1372904, 1415574, 2490366, 7537337, 7789985, 8063771 and 22 more]; SLC9A8 [PMID 1372904, 1415574, 2490366, 7537337, 7789985, 8063771 and 21 more]; TCIRG1 [PMID 2490366, 8063771, 10224039, 11024018, 11034615, 12628346 and 1 more].
SLC5A1 controls transport of the chemical D-galactopyranose [PMID 2490366, 8063771, 11024018, 11034615, 12748858, 14642859 and 1 more]; D-glucopyranose [PMID 2490366, 8063771, 11024018, 11034615, 12748858, 14642859 and 1 more]; Sodium [PMID 1372904, 2490366, 7537337, 7789985, 8063771, 8559252 and 10 more]; urea [PMID 2490366, 8063771, 8559252, 8806637, 9341168, 10893432 and 5 more]; water [PMID 2490366, 8063771, 11024018, 11034615, 12748858].